RB1CC1: pathway-derived functional interactions
Reactome functional interaction network. Organism: Homo sapiens.

- RB1CC1 acts on [catalysis] AMBRA1, ATG14, BECN1, DYNLL1, DYNLL2, PIK3C3, PIK3R4.
- RB1CC1 is acted on by [catalysis, same complex, shared input] PRKAA1, PRKAA2, PRKAB1, PRKAB2, PRKAG1, PRKAG2, PRKAG3.
- RB1CC1 is functionally linked, without direction, to [same complex, shared input] LAMTOR1, LAMTOR2, LAMTOR3, LAMTOR4, LAMTOR5, MLST8, MTOR, RHEB, RPTOR, RRAGA, RRAGB, RRAGC, RRAGD, SLC38A9.
- RB1CC1 is functionally linked, without direction, to [same complex] ATG101, ATG13, ULK1, ULK2.